Oxygen (part 4 of 15)
Homo sapiens, Comparative Toxicogenomics Database, MeSH D010100

- [Paclitaxel co-treated with FV-429 compound] inhibits the reaction [Oxygen deficiency results in increased expression of CTNNB1 protein] (PMID 34648812)
- Resveratrol inhibits the reaction [Oxygen deficiency affects the localization of CTNNB1 protein] (PMID 25297617)
- SIRT1 protein affects the reaction [Oxygen deficiency results in decreased expression of CTNNB1 protein] (PMID 22245592)
- CTNNBIP1 protein affects the reaction [bruceine D affects the reaction [Oxygen deficiency affects the expression of HK2 protein]] (PMID 34900531)
- CTNNBIP1 protein affects the reaction [bruceine D affects the reaction [Oxygen deficiency affects the expression of LDHA protein]] (PMID 34900531)
- CTNNBIP1 protein affects the reaction [bruceine D affects the reaction [Oxygen deficiency affects the expression of PKM protein]] (PMID 34900531)
- CTNNBIP1 protein affects the reaction [bruceine D affects the reaction [Oxygen deficiency affects the expression of SLC16A3 protein]] (PMID 34900531)
- CTNNBIP1 protein affects the reaction [bruceine D affects the reaction [Oxygen deficiency affects the expression of SLC2A1 protein]] (PMID 34900531)
- CTNNBIP1 protein affects the reaction [bruceine D affects the reaction [Oxygen deficiency affects the expression of SLC2A3 protein]] (PMID 34900531)
- CTNNBIP1 protein affects the reaction [bruceine D inhibits the reaction [Oxygen deficiency results in increased expression of HIF1A protein]] (PMID 34900531)
- Melatonin inhibits the reaction [[Oxygen deficiency co-treated with Glucose deficiency] results in increased expression of CTSB protein] (PMID 21392095)
- [Oxygen deficiency co-treated with Glucose deficiency] results in increased expression of CTSB protein (PMID 21392095)
- Oxygen inhibits the reaction [darinaparsin results in decreased expression of CXCL3 mRNA] (PMID 22535156)
- 3,5-bis(2-fluorobenzylidene)piperidin-4-one inhibits the reaction [Oxygen deficiency results in increased expression of CXCL8 mRNA] (PMID 23452621)
- [Ascorbic Acid co-treated with alpha-Tocopherol co-treated with ferulic acid] inhibits the reaction [[Ozone co-treated with Oxygen] results in increased expression of CXCL8 mRNA] (PMID 26270818)
- Curcumin inhibits the reaction [Oxygen deficiency results in increased expression of CXCL8 mRNA] (PMID 23452621)
- Genistein inhibits the reaction [Oxygen deficiency results in increased expression of CXCL8 mRNA] (PMID 23452621)
- [Oxygen deficiency co-treated with Nitrogen Dioxide] results in increased expression of CXCL8 mRNA (PMID 39529574)
- Oxygen inhibits the reaction [darinaparsin results in decreased expression of CXCL8 mRNA] (PMID 22535156)
- [Ozone co-treated with Oxygen] results in increased expression of CXCL8 mRNA (PMID 26270818)
- Plant Extracts inhibits the reaction [Oxygen deficiency results in increased expression of CXCL8 mRNA] (PMID 23452621)
- Resveratrol inhibits the reaction [Oxygen deficiency results in increased expression of CXCL8 mRNA] (PMID 23452621)
- Arsenic Trioxide inhibits the reaction [Oxygen deficiency results in increased expression of CXCR4 mRNA] (PMID 25047463)
- Arsenic Trioxide inhibits the reaction [Oxygen deficiency results in increased expression of CXCR4 protein] (PMID 25047463)
- deguelin inhibits the reaction [Oxygen deficiency results in increased expression of CXCR4 mRNA] (PMID 22745725)
- GSK1210151A inhibits the reaction [Oxygen deficiency results in increased expression of CXCR7 mRNA] (PMID 27292261)
- (+)-JQ1 compound inhibits the reaction [Oxygen deficiency results in increased expression of CXCR7 mRNA] (PMID 27292261)
- molibresib inhibits the reaction [Oxygen deficiency results in increased expression of CXCR7 mRNA] (PMID 27292261)
- [Oxygen deficiency co-treated with Catechin] results in decreased expression of CYBB mRNA (PMID 35883890)
- 2-(2-amino-3-methoxyphenyl)-4H-1-benzopyran-4-one inhibits the reaction [euscaphic acid inhibits the reaction [Oxygen deficiency results in increased expression of CYCS protein]] (PMID 32298737)
- 2-(2-amino-3-methoxyphenyl)-4H-1-benzopyran-4-one inhibits the reaction [Oxygen deficiency results in increased expression of CYCS protein] (PMID 32298737)
- 2-(2-amino-3-methoxyphenyl)-4H-1-benzopyran-4-one promotes the reaction [tormentic acid inhibits the reaction [Oxygen deficiency results in increased expression of CYCS protein]] (PMID 32298737)
- 2-(4-morpholinyl)-8-phenyl-4H-1-benzopyran-4-one inhibits the reaction [euscaphic acid inhibits the reaction [Oxygen deficiency results in increased expression of CYCS protein]] (PMID 32298737)
- 2-(4-morpholinyl)-8-phenyl-4H-1-benzopyran-4-one inhibits the reaction [Oxygen deficiency results in increased expression of CYCS protein] (PMID 32298737)
- 2-(4-morpholinyl)-8-phenyl-4H-1-benzopyran-4-one inhibits the reaction [tormentic acid inhibits the reaction [Oxygen deficiency results in increased expression of CYCS protein]] (PMID 32298737)
- bruceine D affects the reaction [Oxygen deficiency affects the expression of CYCS protein] (PMID 34900531)
- euscaphic acid inhibits the reaction [Oxygen deficiency results in increased expression of CYCS protein] (PMID 32298737)
- tormentic acid inhibits the reaction [Oxygen deficiency results in increased expression of CYCS protein] (PMID 32298737)
- CYP1A2 gene mutant form inhibits the reaction [beta-Naphthoflavone promotes the reaction [Oxygen results in increased expression of CYP1A1 mRNA]] (PMID 29180065)
- CYP1A2 gene mutant form inhibits the reaction [Oxygen promotes the reaction [beta-Naphthoflavone results in increased expression of CYP1A1 protein]] (PMID 29180065)
- [Methylcholanthrene co-treated with Oxygen deficiency] results in increased expression of CYP1A1 mRNA (PMID 33811995)
- Oxygen deficiency affects the reaction [CYP1A1 protein results in increased metabolism of aristolochic acid I] (PMID 26845733)
- Oxygen deficiency affects the reaction [Methylcholanthrene results in increased expression of CYP1A1 mRNA] (PMID 33811995)
- Oxygen deficiency inhibits the reaction [3,4,5,3',4'-pentachlorobiphenyl results in increased expression of CYP1A1 mRNA] (PMID 24355420)
- Oxygen deficiency inhibits the reaction [3,4,5,3',4'-pentachlorobiphenyl results in increased expression of CYP1A1 protein] (PMID 24355420)
- Oxygen deficiency inhibits the reaction [Acetaminophen results in increased expression of CYP1A1 mRNA] (PMID 33811995)
- Oxygen deficiency inhibits the reaction [Tetrachlorodibenzodioxin results in increased activity of CYP1A1 protein] (PMID 17599377)
- Oxygen deficiency inhibits the reaction [Tetrachlorodibenzodioxin results in increased expression of CYP1A1 mRNA] (PMID 19154183, 20610613)
- Oxygen deficiency inhibits the reaction [Tetrachlorodibenzodioxin results in increased expression of CYP1A1 protein] (PMID 17599377)
- Oxygen deficiency promotes the reaction [Tetrachlorodibenzodioxin results in increased expression of CYP1A1 mRNA] (PMID 33811995)
- [Tetrachlorodibenzodioxin co-treated with Oxygen deficiency] results in increased expression of CYP1A1 mRNA (PMID 18072750)
- [Tetrachlorodibenzodioxin co-treated with Oxygen deficiency] results in increased expression of CYP1A1 protein (PMID 18072750)
- CYP1A2 gene mutant form inhibits the reaction [Oxygen promotes the reaction [beta-Naphthoflavone results in increased expression of NQO1 protein]] (PMID 29180065)
- CYP1A2 gene mutant form results in increased susceptibility to Oxygen (PMID 29180065)
- [CYP1A2 gene mutant form results in increased susceptibility to Oxygen] which results in increased expression of NQO1 mRNA (PMID 29180065)
- Oxygen deficiency affects the reaction [CYP1A2 protein results in increased metabolism of aristolochic acid I] (PMID 26845733)
- Oxygen deficiency affects the reaction [Tetrachlorodibenzodioxin results in increased expression of CYP1A2 mRNA] (PMID 33811995)
- Oxygen deficiency inhibits the reaction [Acetaminophen results in increased expression of CYP1A2 mRNA] (PMID 33811995)
- Oxygen deficiency inhibits the reaction [Methylcholanthrene results in increased expression of CYP1A2 mRNA] (PMID 33811995)
- [Oxygen co-treated with Glucose] inhibits the reaction [[Oxygen deficiency co-treated with Glucose deficiency] results in decreased expression of CYP1B1 protein] (PMID 28400208)
- [Oxygen deficiency co-treated with Glucose deficiency] results in decreased expression of CYP1B1 protein (PMID 28400208)
- CYP2D6 protein inhibits the reaction [Oxygen deficiency results in increased expression of EPO mRNA] (PMID 21566342)
- CYP2D6 protein inhibits the reaction [Oxygen deficiency results in increased expression of VEGFA mRNA] (PMID 21566342)
- Oxygen deficiency inhibits the reaction [Acetaminophen results in increased expression of CYP2E1 mRNA] (PMID 33811995)
- Oxygen affects the reaction [CYP2S1 protein results in increased reduction of 2-(4-amino-3-methylphenyl)-5-fluorobenzothiazole metabolite] (PMID 23682735)
- [[CYP3A4 protein co-treated with Oxygen co-treated with NADP] results in increased reduction of 4-hydroxy-2-nonenal] which results in increased chemical synthesis of 1,4-dihydroxy-2-nonene (PMID 21766881)
- [CYP3A4 protein co-treated with Oxygen co-treated with NADP] results in increased reduction of and results in increased oxidation of 4-hydroxy-2-nonenal (PMID 21766881)
- CYP3A4 protein promotes the reaction [Oxygen deficiency results in increased expression of EPO mRNA] (PMID 21566342)
- CYP3A4 protein promotes the reaction [Oxygen deficiency results in increased expression of VEGFA mRNA] (PMID 21566342)
- Ketoconazole inhibits the reaction [CYP3A4 protein promotes the reaction [Oxygen deficiency results in increased expression of EPO mRNA]] (PMID 21566342)
- Ketoconazole inhibits the reaction [CYP3A4 protein promotes the reaction [Oxygen deficiency results in increased expression of VEGFA mRNA]] (PMID 21566342)
- Oxygen deficiency inhibits the reaction [CYP3A4 protein results in increased hydroxylation of Paclitaxel] (PMID 19695866)
- Oxygen deficiency inhibits the reaction [CYP3A4 protein results in increased hydroxylation of Testosterone] (PMID 19695866)
- Oxygen deficiency results in decreased expression of and results in decreased activity of CYP3A4 protein (PMID 19695866)
- 2-(4-morpholinyl)-8-phenyl-4H-1-benzopyran-4-one inhibits the reaction [Oxygen deficiency results in increased expression of DDIT4 mRNA] (PMID 17307335)
- 2-(4-morpholinyl)-8-phenyl-4H-1-benzopyran-4-one inhibits the reaction [Oxygen deficiency results in increased expression of DDIT4 protein] (PMID 17307335)
- Oxygen deficiency promotes the reaction [HIF1A protein binds to DDIT4 promoter] (PMID 23880069)
- SP1 protein affects the reaction [Oxygen deficiency results in increased expression of DDIT4 mRNA] (PMID 17307335)
- diallyl trisulfide inhibits the reaction [[Oxygen deficiency co-treated with Oxygen] results in decreased expression of DES protein] (PMID 28157488)
- [Oxygen deficiency co-treated with Oxygen] results in decreased expression of DES protein (PMID 28157488)
- 1-cyclopropyl-4-(4-((5-methyl-3-(3-(4-(trifluoromethoxy)phenyl)-1,2,4-oxadiazol-5-yl)-1H-pyrazol-1-yl)methyl)pyridin-2-yl)piperazine inhibits the reaction [Oxygen deficiency results in increased expression of DHRS3 mRNA] (PMID 24403227)
- 3-hydroxy-4-pentenoic acid promotes the reaction [Oxygen deficiency results in increased secretion of DIABLO protein] (PMID 17671207)
- DICER1 protein inhibits the reaction [Oxygen deficiency results in decreased cleavage of MIR200A mRNA] (PMID 25351418)
- DICER1 protein inhibits the reaction [Oxygen deficiency results in decreased cleavage of MIR200B mRNA] (PMID 25351418)
- DICER1 protein inhibits the reaction [Oxygen deficiency results in decreased cleavage of MIR429 mRNA] (PMID 25351418)
- DICER1 protein inhibits the reaction [Oxygen deficiency results in increased expression of ZEB1 mRNA] (PMID 25351418)
- Oxygen deficiency promotes the reaction [EZH2 protein binds to DICER1 promoter] (PMID 25351418)
- Oxygen deficiency promotes the reaction [KDM6A protein binds to DICER1 promoter] (PMID 25351418)
- Oxygen deficiency promotes the reaction [KDM6B protein binds to DICER1 promoter] (PMID 25351418)
- DUSP1 mutant form inhibits the reaction [Oxygen deficiency results in increased expression of SOD2 protein] (PMID 24267255)
- [Oxygen deficiency co-treated with Catechin] results in decreased expression of DUSP1 mRNA (PMID 35883890)
- alpha-naphthoflavone inhibits the reaction [[Tetrachlorodibenzodioxin co-treated with Oxygen deficiency] results in decreased expression of DUSP5 mRNA] (PMID 19578757)
- alpha-naphthoflavone inhibits the reaction [[Tetrachlorodibenzodioxin co-treated with Oxygen deficiency] results in decreased expression of DUSP5 protein] (PMID 19578757)
- [Tetrachlorodibenzodioxin co-treated with Oxygen deficiency] results in decreased expression of DUSP5 mRNA (PMID 19578757)
- [Tetrachlorodibenzodioxin co-treated with Oxygen deficiency] results in decreased expression of DUSP5 protein (PMID 19578757)
- [Paclitaxel co-treated with FV-429 compound co-treated with Oxygen deficiency] results in decreased expression of DVL2 protein (PMID 34648812)
- [Oxygen co-treated with Ozone co-treated with Cannabidiol] results in decreased expression of E2F1 mRNA (PMID 32992648)
- [Oxygen co-treated with Ozone] results in decreased expression of E2F1 mRNA (PMID 32992648)
- Oxygen deficiency promotes the reaction [HIF1A protein binds to ECE1 intron] (PMID 25469848)
- Oxygen deficiency promotes the reaction [HIF1A protein binds to ECE1 promoter] (PMID 25469848)
- 3,5-bis(2-fluorobenzylidene)piperidin-4-one inhibits the reaction [Oxygen deficiency results in increased expression of EDARADD mRNA] (PMID 23452621)
- Curcumin inhibits the reaction [Oxygen deficiency results in increased expression of EDARADD mRNA] (PMID 23452621)
- Genistein inhibits the reaction [Oxygen deficiency results in increased expression of EDARADD mRNA] (PMID 23452621)
- Plant Extracts inhibits the reaction [Oxygen deficiency results in increased expression of EDARADD mRNA] (PMID 23452621)
- Resveratrol inhibits the reaction [Oxygen deficiency results in increased expression of EDARADD mRNA] (PMID 23452621)
- caffeic acid phenethyl ester inhibits the reaction [Oxygen deficiency results in increased expression of EDN1 mRNA] (PMID 21926265)
- caffeic acid phenethyl ester inhibits the reaction [Oxygen deficiency results in increased expression of EDN1 protein] (PMID 21926265)
- chetomin inhibits the reaction [Oxygen deficiency results in increased expression of EDN1 mRNA] (PMID 21926265)
- chetomin inhibits the reaction [Oxygen deficiency results in increased expression of EDN1 protein] (PMID 21926265)
- cyclo(Trp-Asp-Pro-Val-Leu) promotes the reaction [Oxygen deficiency results in increased secretion of EDN1 protein] (PMID 24557580)
- EPO protein inhibits the reaction [Oxygen deficiency results in increased secretion of EDN1 protein] (PMID 24557580)
- Genistein inhibits the reaction [Oxygen deficiency results in increased expression of EDN1 mRNA] (PMID 10939628)
- Oxygen inhibits the reaction [Oxygen deficiency results in increased expression of EDN1 protein] (PMID 22363556)
- 1-cyclopropyl-4-(4-((5-methyl-3-(3-(4-(trifluoromethoxy)phenyl)-1,2,4-oxadiazol-5-yl)-1H-pyrazol-1-yl)methyl)pyridin-2-yl)piperazine inhibits the reaction [Oxygen deficiency results in increased expression of EFNA1 mRNA] (PMID 24403227)
- 1-cyclopropyl-4-(4-((5-methyl-3-(3-(4-(trifluoromethoxy)phenyl)-1,2,4-oxadiazol-5-yl)-1H-pyrazol-1-yl)methyl)pyridin-2-yl)piperazine inhibits the reaction [Oxygen deficiency results in increased expression of EFNA3 mRNA] (PMID 24403227)
- [Oxygen co-treated with Ozone co-treated with Cannabidiol] results in decreased expression of EGFR mRNA (PMID 32992648)
- [Oxygen co-treated with Ozone] results in decreased expression of EGFR mRNA (PMID 32992648)
- [RTKI cpd results in decreased activity of EGFR protein] inhibits the reaction [Equol results in increased chemical synthesis of Oxygen] (PMID 21300668)
- alpha-naphthoflavone inhibits the reaction [[Tetrachlorodibenzodioxin co-treated with Oxygen deficiency] results in decreased expression of EGLN1 mRNA] (PMID 18072750)
- alpha-naphthoflavone inhibits the reaction [[Tetrachlorodibenzodioxin co-treated with Oxygen deficiency] results in decreased expression of EGLN1 protein] (PMID 18072750)
- [amurensin G results in decreased activity of SIRT1 protein] inhibits the reaction [Oxygen deficiency results in decreased expression of EGLN1 protein] (PMID 22245592)
- [IL15 protein co-treated with Oxygen deficiency] results in increased expression of EGLN1 mRNA (PMID 27129235)
- [[Minocycline promotes the reaction [HIF1A protein binds to VHL protein]] co-treated with [Minocycline results in increased expression of EGLN1 protein]] inhibits the reaction [Oxygen deficiency results in increased stability of HIF1A protein] (PMID 24292262)
- [Oxygen deficiency co-treated with Tetrachlorodibenzodioxin] results in decreased expression of EGLN1 protein (PMID 18072750)
- [Tetrachlorodibenzodioxin co-treated with Oxygen deficiency] results in decreased expression of EGLN1 mRNA (PMID 18072750)
- deguelin inhibits the reaction [Oxygen deficiency results in increased expression of EGLN3 mRNA] (PMID 22745725)
- [dictamnine co-treated with Oxygen deficiency] results in decreased phosphorylation of EIF4E protein (PMID 30266538)
- [dictamnine co-treated with Oxygen deficiency] results in decreased phosphorylation of EIF4EBP1 protein (PMID 30266538)
- Digitoxin inhibits the reaction [Oxygen deficiency results in increased phosphorylation of EIF4EBP1 protein] (PMID 34717917)
- shikonin affects the reaction [Oxygen deficiency affects the phosphorylation of EIF4EBP1 protein] (PMID 28684144)
- [Sirolimus co-treated with Oxygen deficiency] results in increased phosphorylation of EIF4EBP1 protein (PMID 34717917)
- 3,5-bis(2-fluorobenzylidene)piperidin-4-one inhibits the reaction [Oxygen deficiency results in increased expression of ELK1 mRNA] (PMID 23452621)
- Curcumin inhibits the reaction [Oxygen deficiency results in increased expression of ELK1 mRNA] (PMID 23452621)
- Genistein inhibits the reaction [Oxygen deficiency results in increased expression of ELK1 mRNA] (PMID 23452621)
- [Oxygen co-treated with Ozone co-treated with Cannabidiol] results in decreased expression of ELK1 mRNA (PMID 32992648)
- [Oxygen co-treated with Ozone] results in decreased expression of ELK1 mRNA (PMID 32992648)
- Plant Extracts inhibits the reaction [Oxygen deficiency results in increased expression of ELK1 mRNA] (PMID 23452621)
- Resveratrol inhibits the reaction [Oxygen deficiency results in increased expression of ELK1 mRNA] (PMID 23452621)
- [Oxygen deficiency co-treated with Oxygen] results in increased expression of ENG protein (PMID 34995009)
- PPARG protein inhibits the reaction [[Oxygen deficiency co-treated with Oxygen] results in increased expression of ENG protein] (PMID 34995009)
- Amphotericin B inhibits the reaction [Oxygen deficiency results in increased expression of ENO1 mRNA] (PMID 16189267)
- Cadmium inhibits the reaction [Oxygen deficiency results in increased expression of ENO1 mRNA] (PMID 10866824)
- 1-cyclopropyl-4-(4-((5-methyl-3-(3-(4-(trifluoromethoxy)phenyl)-1,2,4-oxadiazol-5-yl)-1H-pyrazol-1-yl)methyl)pyridin-2-yl)piperazine inhibits the reaction [Oxygen deficiency results in increased expression of ENO2 mRNA] (PMID 24403227)
- alpha-naphthoflavone inhibits the reaction [Oxygen deficiency inhibits the reaction [Tetrachlorodibenzodioxin results in increased activity of ENPP2 mRNA]] (PMID 19028555)
- Oxygen deficiency inhibits the reaction [Tetrachlorodibenzodioxin results in increased activity of ENPP2 mRNA] (PMID 19028555)
- 17-(dimethylaminoethylamino)-17-demethoxygeldanamycin inhibits the reaction [Oxygen deficiency results in increased expression of ENTPD1 protein] (PMID 27899277)
- deguelin inhibits the reaction [Oxygen deficiency results in increased expression of ENTPD1 protein] (PMID 27899277)
- HIF1A protein affects the reaction [Oxygen deficiency results in increased expression of ENTPD1 protein] (PMID 27899277)
- Amphotericin B inhibits the reaction [Oxygen deficiency promotes the reaction [HIF1A protein binds to EP300 protein]] (PMID 16189267)
- Apigenin inhibits the reaction [Oxygen deficiency promotes the reaction [HIF1A protein binds to EP300 protein]] (PMID 20153296)
- fisetin promotes the reaction [Oxygen deficiency promotes the reaction [HIF1A protein binds to EP300 protein]] (PMID 20153296)
- flavone inhibits the reaction [Oxygen deficiency promotes the reaction [HIF1A protein binds to EP300 protein]] (PMID 20153296)
- galangin promotes the reaction [Oxygen deficiency promotes the reaction [HIF1A protein binds to EP300 protein]] (PMID 20153296)
- kaempferol promotes the reaction [Oxygen deficiency promotes the reaction [HIF1A protein binds to EP300 protein]] (PMID 20153296)
- myricetin promotes the reaction [Oxygen deficiency promotes the reaction [HIF1A protein binds to EP300 protein]] (PMID 20153296)
- Oxygen deficiency promotes the reaction [HIF1A protein binds to EP300 protein] (PMID 16189267, 20153296)
- Quercetin promotes the reaction [Oxygen deficiency promotes the reaction [HIF1A protein binds to EP300 protein]] (PMID 20153296)
- 1-cyclopropyl-4-(4-((5-methyl-3-(3-(4-(trifluoromethoxy)phenyl)-1,2,4-oxadiazol-5-yl)-1H-pyrazol-1-yl)methyl)pyridin-2-yl)piperazine inhibits the reaction [Oxygen deficiency results in increased expression of EPAS1 protein] (PMID 24403227)
- 2-(1H-indazol-4-yl)-6-(4-methanesulfonylpiperazin-1-ylmethyl)-4-morpholin-4-ylthieno(3,2-d)pyrimidine inhibits the reaction [Oxygen deficiency results in increased expression of EPAS1 protein] (PMID 21994956)
- 2-(4-morpholinyl)-8-phenyl-4H-1-benzopyran-4-one inhibits the reaction [Oxygen deficiency results in increased expression of EPAS1 protein] (PMID 23958427)
- 6-hydroxy-2,5,7,8-tetramethylchroman-2-carboxylic acid inhibits the reaction [Oxygen deficiency results in increased expression of EPAS1 protein] (PMID 23958427)
- Acetylcysteine inhibits the reaction [Oxygen deficiency results in increased expression of EPAS1 protein] (PMID 23958427)
- cobaltiprotoporphyrin inhibits the reaction [IL1B protein inhibits the reaction [Oxygen deficiency results in increased expression of EPAS1 protein]] (PMID 23406266)
- Curcumin analog inhibits the reaction [Oxygen deficiency results in increased expression of EPAS1 protein] (PMID 20554536)
- Cycloheximide inhibits the reaction [Oxygen deficiency results in increased expression of EPAS1 protein] (PMID 23958427)
- EPAS1 affects the reaction [Oxygen deficiency results in increased expression of MYC protein] (PMID 24236059)
- EPAS1 gene mutant form inhibits the reaction [Oxygen deficiency results in decreased expression of FASN mRNA] (PMID 24503013)
- EPAS1 gene mutant form inhibits the reaction [Oxygen deficiency results in decreased expression of PPARGC1A protein] (PMID 24503013)
- EPAS1 gene mutant form inhibits the reaction [Oxygen deficiency results in decreased expression of SCD mRNA] (PMID 24503013)
- EPAS1 gene mutant form inhibits the reaction [Oxygen deficiency results in decreased expression of SREBF1 protein] (PMID 24503013)
- EPAS1 mutant form inhibits the reaction [Oxygen deficiency results in increased expression of NEK8 protein] (PMID 25451921)
- EPAS1 protein affects the reaction [Oxygen deficiency results in increased expression of EPO mRNA] (PMID 23958427)
- EPAS1 protein affects the reaction [Oxygen deficiency results in increased expression of SOD2 mRNA] (PMID 23958427)
- Glutathione inhibits the reaction [Oxygen deficiency results in increased expression of EPAS1 protein] (PMID 23958427)
- [HIF1A mRNA co-treated with EPAS1 mRNA] affects the reaction [Oxygen deficiency results in decreased expression of USP28 protein] (PMID 20046830)
- [HIF1A mRNA co-treated with EPAS1 mRNA] affects the reaction [Oxygen deficiency results in increased degradation of MYC protein] (PMID 20046830)
- HMOX1 mutant form inhibits the reaction [cobaltiprotoporphyrin inhibits the reaction [IL1B protein inhibits the reaction [Oxygen deficiency results in increased expression of EPAS1 protein]]] (PMID 23406266)
- IL1B protein inhibits the reaction [Oxygen deficiency results in increased expression of EPAS1 protein] (PMID 23406266)
- linderalactone inhibits the reaction [Oxygen deficiency results in increased expression of EPAS1 protein] (PMID 32173479)
- Niclosamide inhibits the reaction [Oxygen deficiency results in increased expression of EPAS1 protein] (PMID 36318118)
- [Oxygen deficiency co-treated with molibresib] results in increased expression of EPAS1 mRNA (PMID 27292261)
- Oxygen deficiency results in increased expression of and affects the localization of EPAS1 protein (PMID 23958427)
- [Oxygen deficiency results in increased expression of EPAS1 protein] promotes the reaction [EPAS1 protein binds to USF2 protein] (PMID 23958427)
- 3-(5'-hydroxymethyl-2'-furyl)-1-benzylindazole inhibits the reaction [Oxygen deficiency results in increased expression of EPO mRNA] (PMID 11286986)
- Amphotericin B inhibits the reaction [Oxygen deficiency results in increased expression of EPO mRNA] (PMID 16189267)
- Cadmium Chloride inhibits the reaction [Oxygen deficiency results in increased expression of EPO mRNA] (PMID 11090055)
- Cadmium Chloride inhibits the reaction [Oxygen deficiency results in increased expression of EPO protein] (PMID 11090055)
- Cadmium inhibits the reaction [Oxygen deficiency promotes the reaction [HIF1A protein binds to EPO promoter]] (PMID 10866824)
- Cadmium inhibits the reaction [Oxygen deficiency results in increased expression of EPO mRNA] (PMID 10866824)
- Cisplatin inhibits the reaction [Oxygen deficiency results in increased expression of EPO mRNA] (PMID 11090055)
- Cisplatin inhibits the reaction [Oxygen deficiency results in increased expression of EPO protein] (PMID 11090055)
- cobaltous chloride inhibits the reaction [Oxygen deficiency results in increased expression of EPO mRNA] (PMID 23958427)
- dihydrotanshinone I inhibits the reaction [Oxygen deficiency results in increased expression of EPO mRNA] (PMID 26282490)
- Indican inhibits the reaction [Oxygen deficiency results in increased expression of EPO mRNA] (PMID 21863063)
- Ketoconazole inhibits the reaction [Oxygen deficiency results in increased expression of EPO mRNA] (PMID 21566342)
- Mercuric Chloride inhibits the reaction [Oxygen deficiency results in increased expression of EPO mRNA] (PMID 11090055)
- Mercuric Chloride inhibits the reaction [Oxygen deficiency results in increased expression of EPO protein] (PMID 11090055)
- Nitroprusside inhibits the reaction [Oxygen deficiency results in increased expression of EPO mRNA] (PMID 11286986)
- Oxygen deficiency inhibits the reaction [sodium arsenate results in decreased expression of EPO mRNA] (PMID 38876227)
- Oxygen deficiency promotes the reaction [HIF1A protein binds to EPO promoter] (PMID 10866824)
- SIRT1 protein inhibits the reaction [Oxygen deficiency results in increased abundance of EPO protein] (PMID 38876227)
- sodium arsenate inhibits the reaction [Oxygen deficiency results in increased abundance of EPO protein] (PMID 38876227)
- zinc chloride inhibits the reaction [Oxygen deficiency results in increased expression of EPO mRNA] (PMID 11090055)
- Cannabidiol inhibits the reaction [[Oxygen co-treated with Ozone] results in decreased expression of ERBB2 mRNA] (PMID 32992648)
- [Oxygen co-treated with Ozone co-treated with Cannabidiol] results in decreased expression of ERBB2 mRNA (PMID 32992648)
- [Oxygen co-treated with Ozone] inhibits the reaction [Cannabidiol results in decreased expression of ERBB2 mRNA] (PMID 32992648)
- [Oxygen co-treated with Ozone] results in decreased expression of ERBB2 mRNA (PMID 32992648)
- Oxygen inhibits the reaction [darinaparsin results in decreased expression of EREG mRNA] (PMID 22535156)
- [Oxygen deficiency co-treated with Diethylhexyl Phthalate] results in decreased expression of ESR1 protein (PMID 30851587)
- Oxygen deficiency promotes the reaction [bisphenol A results in decreased expression of ESR1 mRNA] (PMID 30851587)
- Oxygen deficiency promotes the reaction [bisphenol A results in decreased expression of ESR1 protein] (PMID 30851587)
- Oxygen deficiency promotes the reaction [butylbenzyl phthalate results in decreased expression of ESR1 mRNA] (PMID 30851587)
- Oxygen deficiency promotes the reaction [butylbenzyl phthalate results in decreased expression of ESR1 protein] (PMID 30851587)
